# CCDC181
Organism: Homo sapiens
Identifier: Q5TID7
Protein name: Coiled-coil domain-containing protein 181

Regulation collected from pathway and interaction resources:
1. E2F4 (Transcription factor E2F4) regulates transcription of CCDC181 [HTRIdb; PMID 17531812]
2. ESR1 (Estrogen receptor) regulates transcription of CCDC181 [HTRIdb; PMID 18414489]
3. MYC (Myc proto-oncogene protein) regulates transcription of CCDC181 [HTRIdb; PMID 18414489]

Intercellular roles and location: intracellular